Ortholog: aerobic carbon-monoxide dehydrogenase small subunit
KEGG ortholog K03518
Symbol: coxS
EC: 1.2.5.3

[Reactions catalysed]
- CO + Quinone + H2O <=> CO2 + Hydroquinone (R11168)

[Functional classification]
- KEGG Orthology (KO) > Not Included in Pathway or Brite > Unclassified: metabolism > Enzymes with EC numbers
- Enzymes > 1. Oxidoreductases > 1.2  Acting on the aldehyde or oxo group of donors > 1.2.5  With a quinone or similar compound as acceptor > 1.2.5.3  aerobic carbon monoxide dehydrogenase

[Genes in model organisms]
- Mycobacterium tuberculosis H37Rv: Rv0374c

[Cross-references]
- COG: COG2080

[References]
- Schubel U et al. Molecular characterization of the gene cluster coxMSL encoding the molybdenum-containing carbon monoxide dehydrogenase of Oligotropha carboxidovorans. J Bacteriol 177:2197-203 (1995) PMID:7721710
